An enzyme

Reactions in KEGG
* Dimethylallyl diphosphate + NADP+ + H2O <=> 1-Hydroxy-2-methyl-2-butenyl 4-diphosphate + NADPH + H+ (R07219)

This enzyme is Transferred to 1.17.7.4.
EC 1.17.1.2
Class: Oxidoreductases > Acting on CH or CH2 groups > With NAD+ or NADP+ as acceptor

Comment
* Transferred entry: 4-hydroxy-3-methylbut-2-enyl diphosphate reductase, now classified as EC 1.17.7.4, 4-hydroxy-3-methylbut-2-enyl diphosphate reductase.

History
* EC 1.17.1.2 created 2003, modified 2009, deleted 2016
